# AraC family transcriptional regulator, activator of mtrCDE
KEGG ortholog K18991
Symbol: mtrA

## Functional classification
* KEGG Orthology (KO) > Brite Hierarchies > Protein families: genetic information processing > Transcription factors
* Transcription factors > Prokaryotic type > Helix-turn-helix > AraC family

## Genes in model organisms
* Pseudomonas aeruginosa PAO1: PA0564, PA2332

## Cross-references
* COG: COG2207

## References
* Zalucki YM et al. Dueling regulatory properties of a transcriptional activator (MtrA) and repressor (MtrR) that control efflux pump gene expression in Neisseria gonorrhoeae. MBio 3:e00446-12 (2012) PMID:23221802
* Rouquette C et al. Induction of the mtrCDE-encoded efflux pump system of Neisseria gonorrhoeae requires MtrA, an AraC-like protein. Mol Microbiol 33:651-8 (1999) PMID:10417654
